# DRG2-RWDD1 complex

Organism: Homo sapiens
Source: CORUM
Cell line: HeLa S3 cells
Purification: coimmunoprecipitation
Reference: PMID 19819225

There is no information about a cellular function of the complex so far.

Subunits (2):
- DRG2 (developmentally regulated GTP binding protein 2): Developmentally-regulated GTP-binding protein 2
- RWDD1 (RWD domain containing 1): RWD domain-containing protein 1

Synonyms: DRG2-DFRP2 complex
